Possible Homo sapiens genes, matched automatically to the figure's text: SRD5A2, AR, CGN, ESR1

Caption: Overview of Androgen Metabolism Pathway Genes Considered, Including Candidate Genes and Genetic Variants Studied.
Paper: Decision Tree-Based Modeling of Androgen Pathway Genes and Prostate Cancer Risk. Jill S Barnholtz-Sloan, et al. Cancer Epidemiol Biomarkers Prev. ;20(6):1146-1155. PMC3111844, F1
Pathway figure: Overview of Androgen Metabolism Pathway Genes Considered, Including Candidate Genes and Genetic Variants Studied
